Formylisoglutamate (cpd12741) in ModelSEED biochemistry

Synonyms: Formylisoglutamic acid

Formed in:
- H2O + 4-Imidazolone-5-propanoate <=> Formylisoglutamate (rxn06637)
Consumed in:
- H2O + Formylisoglutamate <=> Isoglutamate (rxn06808)